MNXR109878: ethylene oxide hydrolase

Reaction: ethylene glycol = oxirane + H2O
Not balanced or not checked.
Compounds:
- ethylene glycol (named as in the source reaction)
- oxirane (MNXM2550; chebi:27561), C2H4O, charge 0, SMILES C1CO1
- H2O (WATER; mnx:WATER), H2O, charge 0, SMILES [H]O[H]
EC numbers: 3.3.2.10 (soluble epoxide hydrolase)

The same reaction in each source database:
- KEGG R05842 (ethylene oxide hydrolase): Ethylene oxide + H2O <=> Ethylene glycol
- ModelSEED rxn04074 (ethylene oxide hydrolase; R05842): H2O + Ethylene oxide = 1,2-Ethanediol
